Text mining of the figure suggests these Homo sapiens genes: LPA, TG, PC, FAS

Caption: Metabolic pathway of PC and TG synthesis. (Abbreviations: Metabolites: Cho, choline; CoASH, coenzyme A; DG, diacylglycerol; FFA, free fatty acid; G3P, glycerol-3-phosphate; LPA, lysophosphatidic acid; LPC, lysophosphatidylcholine; PA, phosphatidic acid; PC, phosphatidylcholine; TG, triacylglycerol. Enzymes: CPT, choline phosphotransferase; DGAT, DG acyltransferase; FAD2, fatty acid desaturase 2; FAE1, fatty acid elongase 1; GPAT, G3P acyltransferase; LPAT, LPA acyltransferase; LPCAT, LPC:PC acyltransferase; PAP, PA phosphatase; PDAT, phospholipid:DG acyltransferase; PDCT, PC:DG phosphocholine transferase; PLA, phospholipase A; PLD, phospholipase D.) PC (circled in pink) stands as a central metabolite in the synthesis of seed storage oil, a majority of which is TG (circled in yellow), but is also an intermediate for FA modification by desaturation, such as by FAD2. Another type of FA modification includes the elongation of FAs by FAE1 on acyl-CoA substrates. The possible routes of 13C-isotope incorporation (red) can occur on the glycerol backbone, from FA synthesis that occurs in the plastid of plant embryos, or from the elongation of FAs by FAE1 in the cytosol. Thick black lines represent FAs and/or FAs bound to glycerol, small purple circle represents phosphate, and light blue oval represents choline.
Paper: Analyzing Mass Spectrometry Imaging Data of 13C-Labeled Phospholipids in Camelina sativa and Thlaspi arvense (Pennycress) Embryos. Trevor B. Romsdahl, et al. Metabolites. 2021 Mar;11(3):148. PMC7999836, F1
Pathway figure: Metabolic pathway of PC and TG synthesis
